CDKN2C (Homo sapiens): relations recorded in HumanCyc
The pairs below are inferred automatically from reactions and complexes. Any citations are for those, not for the pair itself.

CDKN2C catalyses a step that follows the step catalysed by OGA [PMID 11788610].